MARCO: pathway-derived functional interactions
Reactome functional interaction network. Organism: Homo sapiens.

- MARCO is functionally linked, without direction, to [same complex, shared input] SCGB3A2.